alpha-D-Man-(1->2)-alpha-D-Man-(1->2)-alpha-D-Man-(1->3)-[alpha-D-Man-(1->2)-alpha-D-Man-(1->3)-alpha-D-Man-(1->6)]-beta-D-Man-(1->4)-beta-D-GlcNAc-(1->4)-alpha-D-GlcNAc-diphosphodolichol (cpd43364) in ModelSEED biochemistry

Formed in:
- Dolichyl beta-D-mannosyl phosphate + alpha-D-Man-(1->2)-alpha-D-Man-(1->2)-alpha-D-Man-(1->3)-[alpha-D-Man-(1->3)-alpha-D-Man-(1->6)]-beta-D-Man-(1->4)-beta-D-GlcNAc-(1->4)-alpha-D-GlcNAc-diphosphodolichol <=> H+ + Dolichyl phosphate + alpha-D-Man-(1->2)-alpha-D-Man-(1->2)-alpha-D-Man-(1->3)-[alpha-D-Man-(1->2)-alpha-D-Man-(1->3)-alpha-D-Man-(1->6)]-beta-D-Man-(1->4)-beta-D-GlcNAc-(1->4)-alpha-D-GlcNAc-diphosphodolichol (rxn49886)
Consumed in:
- Dolichyl beta-D-mannosyl phosphate + alpha-D-Man-(1->2)-alpha-D-Man-(1->2)-alpha-D-Man-(1->3)-[alpha-D-Man-(1->2)-alpha-D-Man-(1->3)-alpha-D-Man-(1->6)]-beta-D-Man-(1->4)-beta-D-GlcNAc-(1->4)-alpha-D-GlcNAc-diphosphodolichol <=> H+ + Dolichyl phosphate + alpha-D-Man-(1->2)-alpha-D-Man-(1->2)-alpha-D-Man-(1->3)-[alpha-D-Man-(1->2)-alpha-D-Man-(1->3)-[alpha-D-Man-(1->6)]-alpha-D-Man-(1->6)]-beta-D-Man-(1->4)-beta-D-GlcNAc-(1->4)-alpha-D-GlcNAc-diphosphodolichol (rxn49887)